Cadherin signaling pathway (part 3 of 3)
Source: PANTHER, through Pathway Commons. Organism: Homo sapiens.
The pairs below are inferred automatically from reactions and complexes. Any citations are for those, not for the pair itself.

Binary relations derived from the pathway's reactions:
Found in complexes with one another: ACTG1, PCDHGA8.
Found in complexes with one another: ACTG1, PCDHGB1.
Found in complexes with one another: ACTG1, PCDHGB2.
Found in complexes with one another: ACTG1, PCDHGB4.
Found in complexes with one another: ACTG1, PCDHGB6.
Found in complexes with one another: ACTG1, PCDHGB7.
Found in complexes with one another: ACTG1, PCDHGC3.
Found in complexes with one another: ACTG1, PCDHGC4.
Found in complexes with one another: ACTG1, PCDHGC5.
Found in complexes with one another: ACTG2, CDH1.
Found in complexes with one another: ACTG2, CDH10.
Found in complexes with one another: ACTG2, CDH11.
Found in complexes with one another: ACTG2, CDH12.
Found in complexes with one another: ACTG2, CDH13.
Found in complexes with one another: ACTG2, CDH15.
Found in complexes with one another: ACTG2, CDH16.
Found in complexes with one another: ACTG2, CDH17.
Found in complexes with one another: ACTG2, CDH19.
Found in complexes with one another: ACTG2, CDH2.
Found in complexes with one another: ACTG2, CDH20.
Found in complexes with one another: ACTG2, CDH22.
Found in complexes with one another: ACTG2, CDH23.
Found in complexes with one another: ACTG2, CDH24.
Found in complexes with one another: ACTG2, CDH3.
Found in complexes with one another: ACTG2, CDH4.
Found in complexes with one another: ACTG2, CDH5.
Found in complexes with one another: ACTG2, CDH6.
Found in complexes with one another: ACTG2, CDH7.
Found in complexes with one another: ACTG2, CDH8.
Found in complexes with one another: ACTG2, CDH9.
Found in complexes with one another: ACTG2, CDHR1.
Found in complexes with one another: ACTG2, CDHR2.
Found in complexes with one another: ACTG2, CELSR1.
Found in complexes with one another: ACTG2, CELSR2.
Found in complexes with one another: ACTG2, CELSR3.
Found in complexes with one another: ACTG2, DCHS1.
Found in complexes with one another: ACTG2, FAT1.
Found in complexes with one another: ACTG2, FAT2.
Found in complexes with one another: ACTG2, FAT3.
Found in complexes with one another: ACTG2, PCDH1.
Found in complexes with one another: ACTG2, PCDH10.
Found in complexes with one another: ACTG2, PCDH11X.
Found in complexes with one another: ACTG2, PCDH11Y.
Found in complexes with one another: ACTG2, PCDH12.
Found in complexes with one another: ACTG2, PCDH15.
Found in complexes with one another: ACTG2, PCDH18.
Found in complexes with one another: ACTG2, PCDH19.
Found in complexes with one another: ACTG2, PCDH20.
Found in complexes with one another: ACTG2, PCDH7.
Found in complexes with one another: ACTG2, PCDH8.
Found in complexes with one another: ACTG2, PCDH9.
Found in complexes with one another: ACTG2, PCDHA1.
Found in complexes with one another: ACTG2, PCDHA10.
Found in complexes with one another: ACTG2, PCDHA11.
Found in complexes with one another: ACTG2, PCDHA12.
Found in complexes with one another: ACTG2, PCDHA13.
Found in complexes with one another: ACTG2, PCDHA2.
Found in complexes with one another: ACTG2, PCDHA3.
Found in complexes with one another: ACTG2, PCDHA4.
Found in complexes with one another: ACTG2, PCDHA5.
Found in complexes with one another: ACTG2, PCDHA6.
Found in complexes with one another: ACTG2, PCDHA7.
Found in complexes with one another: ACTG2, PCDHA8.
Found in complexes with one another: ACTG2, PCDHA9.
Found in complexes with one another: ACTG2, PCDHAC1.
Found in complexes with one another: ACTG2, PCDHAC2.
Found in complexes with one another: ACTG2, PCDHB1.
Found in complexes with one another: ACTG2, PCDHB10.
Found in complexes with one another: ACTG2, PCDHB11.
Found in complexes with one another: ACTG2, PCDHB12.
Found in complexes with one another: ACTG2, PCDHB13.
Found in complexes with one another: ACTG2, PCDHB14.
Found in complexes with one another: ACTG2, PCDHB15.
Found in complexes with one another: ACTG2, PCDHB16.
Found in complexes with one another: ACTG2, PCDHB2.
Found in complexes with one another: ACTG2, PCDHB3.
Found in complexes with one another: ACTG2, PCDHB4.
Found in complexes with one another: ACTG2, PCDHB5.
Found in complexes with one another: ACTG2, PCDHB6.
Found in complexes with one another: ACTG2, PCDHB7.
Found in complexes with one another: ACTG2, PCDHB8.
Found in complexes with one another: ACTG2, PCDHGA1.
Found in complexes with one another: ACTG2, PCDHGA10.
Found in complexes with one another: ACTG2, PCDHGA11.
Found in complexes with one another: ACTG2, PCDHGA12.
Found in complexes with one another: ACTG2, PCDHGA2.
Found in complexes with one another: ACTG2, PCDHGA3.
Found in complexes with one another: ACTG2, PCDHGA5.
Found in complexes with one another: ACTG2, PCDHGA6.
Found in complexes with one another: ACTG2, PCDHGA7.
Found in complexes with one another: ACTG2, PCDHGA8.
Found in complexes with one another: ACTG2, PCDHGB1.
Found in complexes with one another: ACTG2, PCDHGB2.
Found in complexes with one another: ACTG2, PCDHGB4.
Found in complexes with one another: ACTG2, PCDHGB6.
Found in complexes with one another: ACTG2, PCDHGB7.
Found in complexes with one another: ACTG2, PCDHGC3.
Found in complexes with one another: ACTG2, PCDHGC4.
Found in complexes with one another: ACTG2, PCDHGC5.
Found in complexes with one another: ACTR2, CDH1.
Found in complexes with one another: ACTR2, CDH10.
Found in complexes with one another: ACTR2, CDH11.
Found in complexes with one another: ACTR2, CDH12.
Found in complexes with one another: ACTR2, CDH13.
Found in complexes with one another: ACTR2, CDH15.
Found in complexes with one another: ACTR2, CDH16.
Found in complexes with one another: ACTR2, CDH17.
Found in complexes with one another: ACTR2, CDH18.
Found in complexes with one another: ACTR2, CDH2.
Found in complexes with one another: ACTR2, CDH20.
Found in complexes with one another: ACTR2, CDH22.
Found in complexes with one another: ACTR2, CDH23.
Found in complexes with one another: ACTR2, CDH24.
Found in complexes with one another: ACTR2, CDH3.
Found in complexes with one another: ACTR2, CDH4.
Found in complexes with one another: ACTR2, CDH5.
Found in complexes with one another: ACTR2, CDH6.
Found in complexes with one another: ACTR2, CDH7.
Found in complexes with one another: ACTR2, CDH8.
Found in complexes with one another: ACTR2, CDH9.
Found in complexes with one another: ACTR2, CDHR1.
Found in complexes with one another: ACTR2, CDHR2.
Found in complexes with one another: ACTR2, CELSR1.
Found in complexes with one another: ACTR2, CELSR2.
Found in complexes with one another: ACTR2, CELSR3.
Found in complexes with one another: ACTR2, DCHS1.
Found in complexes with one another: ACTR2, FAT1.
Found in complexes with one another: ACTR2, FAT2.
Found in complexes with one another: ACTR2, FAT3.
Found in complexes with one another: ACTR2, PCDH1.
Found in complexes with one another: ACTR2, PCDH10.
Found in complexes with one another: ACTR2, PCDH11X.
Found in complexes with one another: ACTR2, PCDH11Y.
Found in complexes with one another: ACTR2, PCDH12.
Found in complexes with one another: ACTR2, PCDH15.
Found in complexes with one another: ACTR2, PCDH18.
Found in complexes with one another: ACTR2, PCDH19.
Found in complexes with one another: ACTR2, PCDH20.
Found in complexes with one another: ACTR2, PCDH7.
Found in complexes with one another: ACTR2, PCDH8.
Found in complexes with one another: ACTR2, PCDH9.
Found in complexes with one another: ACTR2, PCDHA1.
Found in complexes with one another: ACTR2, PCDHA10.
Found in complexes with one another: ACTR2, PCDHA11.
Found in complexes with one another: ACTR2, PCDHA12.
Found in complexes with one another: ACTR2, PCDHA13.
Found in complexes with one another: ACTR2, PCDHA2.
Found in complexes with one another: ACTR2, PCDHA3.
Found in complexes with one another: ACTR2, PCDHA4.
Found in complexes with one another: ACTR2, PCDHA5.
Found in complexes with one another: ACTR2, PCDHA6.
Found in complexes with one another: ACTR2, PCDHA7.
Found in complexes with one another: ACTR2, PCDHA8.
Found in complexes with one another: ACTR2, PCDHA9.
Found in complexes with one another: ACTR2, PCDHAC1.
Found in complexes with one another: ACTR2, PCDHAC2.
Found in complexes with one another: ACTR2, PCDHB1.
Found in complexes with one another: ACTR2, PCDHB10.
Found in complexes with one another: ACTR2, PCDHB11.
Found in complexes with one another: ACTR2, PCDHB12.
Found in complexes with one another: ACTR2, PCDHB13.
Found in complexes with one another: ACTR2, PCDHB14.
Found in complexes with one another: ACTR2, PCDHB15.
Found in complexes with one another: ACTR2, PCDHB16.
Found in complexes with one another: ACTR2, PCDHB2.
Found in complexes with one another: ACTR2, PCDHB3.
Found in complexes with one another: ACTR2, PCDHB4.
Found in complexes with one another: ACTR2, PCDHB5.
Found in complexes with one another: ACTR2, PCDHB6.
Found in complexes with one another: ACTR2, PCDHB7.
Found in complexes with one another: ACTR2, PCDHB8.
Found in complexes with one another: ACTR2, PCDHGA1.
Found in complexes with one another: ACTR2, PCDHGA10.
Found in complexes with one another: ACTR2, PCDHGA11.
Found in complexes with one another: ACTR2, PCDHGA12.
Found in complexes with one another: ACTR2, PCDHGA2.
Found in complexes with one another: ACTR2, PCDHGA3.
Found in complexes with one another: ACTR2, PCDHGA5.
Found in complexes with one another: ACTR2, PCDHGA6.
Found in complexes with one another: ACTR2, PCDHGA7.
Found in complexes with one another: ACTR2, PCDHGA8.
Found in complexes with one another: ACTR2, PCDHGB1.
Found in complexes with one another: ACTR2, PCDHGB2.
Found in complexes with one another: ACTR2, PCDHGB4.
Found in complexes with one another: ACTR2, PCDHGB6.
Found in complexes with one another: ACTR2, PCDHGB7.
Found in complexes with one another: ACTR2, PCDHGC3.
Found in complexes with one another: ACTR2, PCDHGC4.
Found in complexes with one another: ACTR2, PCDHGC5.
Found in complexes with one another: FSTL1, FZD1.
Found in complexes with one another: FZD1, WNT1 [PMID 14734786].
Found in complexes with one another: FZD1, WNT10A [PMID 14734786].
Found in complexes with one another: FZD1, WNT10B [PMID 14734786].
Found in complexes with one another: FZD1, WNT11 [PMID 14734786].
Found in complexes with one another: FZD1, WNT16 [PMID 14734786].
Found in complexes with one another: FZD1, WNT2 [PMID 14734786].
Found in complexes with one another: FZD1, WNT2B [PMID 14734786].
Found in complexes with one another: FZD1, WNT3 [PMID 14734786].
Found in complexes with one another: FZD1, WNT3A [PMID 14734786].
Found in complexes with one another: FZD1, WNT4 [PMID 14734786].
Found in complexes with one another: FZD1, WNT5A [PMID 14734786].
Found in complexes with one another: FZD1, WNT5B [PMID 14734786].
Found in complexes with one another: FZD1, WNT6 [PMID 14734786].
Found in complexes with one another: FZD1, WNT7A [PMID 14734786].
Found in complexes with one another: FZD1, WNT7B [PMID 14734786].
Found in complexes with one another: FZD1, WNT8A [PMID 14734786].
Found in complexes with one another: FZD1, WNT8B [PMID 14734786].
Found in complexes with one another: FZD1, WNT9A [PMID 14734786].
Found in complexes with one another: FZD1, WNT9B [PMID 14734786].
Found in complexes with one another: FSTL1, FZD10.
Found in complexes with one another: FZD10, WNT1 [PMID 14734786].
Found in complexes with one another: FZD10, WNT10A [PMID 14734786].
Found in complexes with one another: FZD10, WNT10B [PMID 14734786].
Found in complexes with one another: FZD10, WNT11 [PMID 14734786].
Found in complexes with one another: FZD10, WNT16 [PMID 14734786].
Found in complexes with one another: FZD10, WNT2 [PMID 14734786].
Found in complexes with one another: FZD10, WNT2B [PMID 14734786].
Found in complexes with one another: FZD10, WNT3 [PMID 14734786].
Found in complexes with one another: FZD10, WNT3A [PMID 14734786].
Found in complexes with one another: FZD10, WNT4 [PMID 14734786].
Found in complexes with one another: FZD10, WNT5A [PMID 14734786].
Found in complexes with one another: FZD10, WNT5B [PMID 14734786].
Found in complexes with one another: FZD10, WNT6 [PMID 14734786].
Found in complexes with one another: FZD10, WNT7A [PMID 14734786].
Found in complexes with one another: FZD10, WNT7B [PMID 14734786].
Found in complexes with one another: FZD10, WNT8A [PMID 14734786].
Found in complexes with one another: FZD10, WNT8B [PMID 14734786].
Found in complexes with one another: FZD10, WNT9A [PMID 14734786].
Found in complexes with one another: FZD10, WNT9B [PMID 14734786].
Found in complexes with one another: FSTL1, FZD2.
Found in complexes with one another: FZD2, WNT1 [PMID 14734786].
Found in complexes with one another: FZD2, WNT10A [PMID 14734786].
Found in complexes with one another: FZD2, WNT10B [PMID 14734786].
Found in complexes with one another: FZD2, WNT11 [PMID 14734786].
Found in complexes with one another: FZD2, WNT16 [PMID 14734786].
Found in complexes with one another: FZD2, WNT2 [PMID 14734786].
Found in complexes with one another: FZD2, WNT2B [PMID 14734786].
Found in complexes with one another: FZD2, WNT3 [PMID 14734786].
Found in complexes with one another: FZD2, WNT3A [PMID 14734786].
Found in complexes with one another: FZD2, WNT4 [PMID 14734786].
Found in complexes with one another: FZD2, WNT5A [PMID 14734786].
Found in complexes with one another: FZD2, WNT5B [PMID 14734786].
Found in complexes with one another: FZD2, WNT6 [PMID 14734786].
Found in complexes with one another: FZD2, WNT7A [PMID 14734786].
Found in complexes with one another: FZD2, WNT7B [PMID 14734786].
Found in complexes with one another: FZD2, WNT8A [PMID 14734786].
Found in complexes with one another: FZD2, WNT8B [PMID 14734786].
Found in complexes with one another: FZD2, WNT9A [PMID 14734786].
Found in complexes with one another: FZD2, WNT9B [PMID 14734786].
Found in complexes with one another: FSTL1, FZD3.
Found in complexes with one another: FZD3, WNT1 [PMID 14734786].
Found in complexes with one another: FZD3, WNT10A [PMID 14734786].
Found in complexes with one another: FZD3, WNT10B [PMID 14734786].
Found in complexes with one another: FZD3, WNT11 [PMID 14734786].
Found in complexes with one another: FZD3, WNT16 [PMID 14734786].
Found in complexes with one another: FZD3, WNT2 [PMID 14734786].
Found in complexes with one another: FZD3, WNT2B [PMID 14734786].
Found in complexes with one another: FZD3, WNT3 [PMID 14734786].
Found in complexes with one another: FZD3, WNT3A [PMID 14734786].
Found in complexes with one another: FZD3, WNT4 [PMID 14734786].
Found in complexes with one another: FZD3, WNT5A [PMID 14734786].
Found in complexes with one another: FZD3, WNT5B [PMID 14734786].
Found in complexes with one another: FZD3, WNT6 [PMID 14734786].
Found in complexes with one another: FZD3, WNT7A [PMID 14734786].
Found in complexes with one another: FZD3, WNT7B [PMID 14734786].
Found in complexes with one another: FZD3, WNT8A [PMID 14734786].
Found in complexes with one another: FZD3, WNT8B [PMID 14734786].
Found in complexes with one another: FZD3, WNT9A [PMID 14734786].
Found in complexes with one another: FZD3, WNT9B [PMID 14734786].
Found in complexes with one another: FSTL1, FZD4.
Found in complexes with one another: FZD4, WNT1 [PMID 14734786].
Found in complexes with one another: FZD4, WNT10A [PMID 14734786].
Found in complexes with one another: FZD4, WNT10B [PMID 14734786].
Found in complexes with one another: FZD4, WNT11 [PMID 14734786].
Found in complexes with one another: FZD4, WNT16 [PMID 14734786].
Found in complexes with one another: FZD4, WNT2 [PMID 14734786].
Found in complexes with one another: FZD4, WNT2B [PMID 14734786].
Found in complexes with one another: FZD4, WNT3 [PMID 14734786].
Found in complexes with one another: FZD4, WNT3A [PMID 14734786].
Found in complexes with one another: FZD4, WNT4 [PMID 14734786].
Found in complexes with one another: FZD4, WNT5A [PMID 14734786].
Found in complexes with one another: FZD4, WNT5B [PMID 14734786].
Found in complexes with one another: FZD4, WNT6 [PMID 14734786].
Found in complexes with one another: FZD4, WNT7A [PMID 14734786].
Found in complexes with one another: FZD4, WNT7B [PMID 14734786].
Found in complexes with one another: FZD4, WNT8A [PMID 14734786].
Found in complexes with one another: FZD4, WNT8B [PMID 14734786].
Found in complexes with one another: FZD4, WNT9A [PMID 14734786].
Found in complexes with one another: FZD4, WNT9B [PMID 14734786].
Found in complexes with one another: FSTL1, FZD5.
Found in complexes with one another: FZD5, WNT1 [PMID 14734786].
Found in complexes with one another: FZD5, WNT10A [PMID 14734786].
Found in complexes with one another: FZD5, WNT10B [PMID 14734786].
Found in complexes with one another: FZD5, WNT11 [PMID 14734786].
Found in complexes with one another: FZD5, WNT16 [PMID 14734786].
Found in complexes with one another: FZD5, WNT2 [PMID 14734786].
Found in complexes with one another: FZD5, WNT2B [PMID 14734786].
Found in complexes with one another: FZD5, WNT3 [PMID 14734786].
Found in complexes with one another: FZD5, WNT3A [PMID 14734786].
Found in complexes with one another: FZD5, WNT4 [PMID 14734786].
Found in complexes with one another: FZD5, WNT5A [PMID 14734786].
Found in complexes with one another: FZD5, WNT5B [PMID 14734786].
Found in complexes with one another: FZD5, WNT6 [PMID 14734786].
Found in complexes with one another: FZD5, WNT7A [PMID 14734786].
Found in complexes with one another: FZD5, WNT7B [PMID 14734786].
Found in complexes with one another: FZD5, WNT8A [PMID 14734786].
Found in complexes with one another: FZD5, WNT8B [PMID 14734786].
Found in complexes with one another: FZD5, WNT9A [PMID 14734786].
Found in complexes with one another: FZD5, WNT9B [PMID 14734786].
Found in complexes with one another: FSTL1, FZD6.
Found in complexes with one another: FZD6, WNT1 [PMID 14734786].
Found in complexes with one another: FZD6, WNT10A [PMID 14734786].
Found in complexes with one another: FZD6, WNT10B [PMID 14734786].
Found in complexes with one another: FZD6, WNT11 [PMID 14734786].
Found in complexes with one another: FZD6, WNT16 [PMID 14734786].
Found in complexes with one another: FZD6, WNT2 [PMID 14734786].
Found in complexes with one another: FZD6, WNT2B [PMID 14734786].
Found in complexes with one another: FZD6, WNT3 [PMID 14734786].
Found in complexes with one another: FZD6, WNT3A [PMID 14734786].
Found in complexes with one another: FZD6, WNT4 [PMID 14734786].
Found in complexes with one another: FZD6, WNT5A [PMID 14734786].
Found in complexes with one another: FZD6, WNT5B [PMID 14734786].
Found in complexes with one another: FZD6, WNT6 [PMID 14734786].
Found in complexes with one another: FZD6, WNT7A [PMID 14734786].
Found in complexes with one another: FZD6, WNT7B [PMID 14734786].
Found in complexes with one another: FZD6, WNT8A [PMID 14734786].
Found in complexes with one another: FZD6, WNT8B [PMID 14734786].
Found in complexes with one another: FZD6, WNT9A [PMID 14734786].
Found in complexes with one another: FZD6, WNT9B [PMID 14734786].
Found in complexes with one another: FSTL1, FZD7.
Found in complexes with one another: FZD7, WNT1 [PMID 14734786].
Found in complexes with one another: FZD7, WNT10A [PMID 14734786].
Found in complexes with one another: FZD7, WNT10B [PMID 14734786].
Found in complexes with one another: FZD7, WNT11 [PMID 14734786].
Found in complexes with one another: FZD7, WNT16 [PMID 14734786].
Found in complexes with one another: FZD7, WNT2 [PMID 14734786].
Found in complexes with one another: FZD7, WNT2B [PMID 14734786].
Found in complexes with one another: FZD7, WNT3 [PMID 14734786].
Found in complexes with one another: FZD7, WNT3A [PMID 14734786].
Found in complexes with one another: FZD7, WNT4 [PMID 14734786].
Found in complexes with one another: FZD7, WNT5A [PMID 14734786].
Found in complexes with one another: FZD7, WNT5B [PMID 14734786].
Found in complexes with one another: FZD7, WNT6 [PMID 14734786].
Found in complexes with one another: FZD7, WNT7A [PMID 14734786].
Found in complexes with one another: FZD7, WNT7B [PMID 14734786].
Found in complexes with one another: FZD7, WNT8A [PMID 14734786].
Found in complexes with one another: FZD7, WNT8B [PMID 14734786].
Found in complexes with one another: FZD7, WNT9A [PMID 14734786].
Found in complexes with one another: FZD7, WNT9B [PMID 14734786].
Found in complexes with one another: FSTL1, FZD8.
Found in complexes with one another: FZD8, WNT1 [PMID 14734786].
Found in complexes with one another: FZD8, WNT10A [PMID 14734786].
Found in complexes with one another: FZD8, WNT10B [PMID 14734786].
Found in complexes with one another: FZD8, WNT11 [PMID 14734786].
Found in complexes with one another: FZD8, WNT16 [PMID 14734786].
Found in complexes with one another: FZD8, WNT2 [PMID 14734786].
Found in complexes with one another: FZD8, WNT2B [PMID 14734786].
Found in complexes with one another: FZD8, WNT3 [PMID 14734786].
Found in complexes with one another: FZD8, WNT3A [PMID 14734786].
Found in complexes with one another: FZD8, WNT4 [PMID 14734786].
Found in complexes with one another: FZD8, WNT5A [PMID 14734786].
Found in complexes with one another: FZD8, WNT5B [PMID 14734786].
Found in complexes with one another: FZD8, WNT6 [PMID 14734786].
Found in complexes with one another: FZD8, WNT7A [PMID 14734786].
Found in complexes with one another: FZD8, WNT7B [PMID 14734786].
Found in complexes with one another: FZD8, WNT8A [PMID 14734786].
Found in complexes with one another: FZD8, WNT8B [PMID 14734786].
Found in complexes with one another: FZD8, WNT9A [PMID 14734786].
Found in complexes with one another: FZD8, WNT9B [PMID 14734786].
Found in complexes with one another: FSTL1, FZD9.
Found in complexes with one another: FZD9, WNT1 [PMID 14734786].
Found in complexes with one another: FZD9, WNT10A [PMID 14734786].
Found in complexes with one another: FZD9, WNT10B [PMID 14734786].
Found in complexes with one another: FZD9, WNT11 [PMID 14734786].
Found in complexes with one another: FZD9, WNT16 [PMID 14734786].
Found in complexes with one another: FZD9, WNT2 [PMID 14734786].
Found in complexes with one another: FZD9, WNT2B [PMID 14734786].
Found in complexes with one another: FZD9, WNT3 [PMID 14734786].
Found in complexes with one another: FZD9, WNT3A [PMID 14734786].
Found in complexes with one another: FZD9, WNT4 [PMID 14734786].
Found in complexes with one another: FZD9, WNT5A [PMID 14734786].
Found in complexes with one another: FZD9, WNT5B [PMID 14734786].
Found in complexes with one another: FZD9, WNT6 [PMID 14734786].
Found in complexes with one another: FZD9, WNT7A [PMID 14734786].
Found in complexes with one another: FZD9, WNT7B [PMID 14734786].
Found in complexes with one another: FZD9, WNT8A [PMID 14734786].
Found in complexes with one another: FZD9, WNT8B [PMID 14734786].
Found in complexes with one another: FZD9, WNT9A [PMID 14734786].
Found in complexes with one another: FZD9, WNT9B [PMID 14734786].